EC 5.1.3.40: D-tagatose 6-phosphate 4-epimerase (BRENDA)
Reaction: D-tagatose 6-phosphate = D-fructose 6-phosphate
Class: Isomerases > Racemases and epimerases > Acting on carbohydrates and derivatives
MetaCyc pathways: D-altritol and galactitol degradation

Protein in Agrobacterium fabrum: studied in [Wichelecki 2015]
Natural substrates and products in Agrobacterium fabrum: D-tagatose 6-phosphate -> D-fructose 6-phosphate [Wichelecki 2015]
KM in Agrobacterium fabrum: 0.98 mM for D-tagatose 6-phosphate (pH 7.9, 25°C) [Wichelecki 2015]
kcat in Agrobacterium fabrum: 8.7 s-1 for D-tagatose 6-phosphate (pH 7.9, 25°C) [Wichelecki 2015]
kcat/KM in Agrobacterium fabrum: 8.9 mM-1 s-1 for D-tagatose 6-phosphate (pH 7.9, 25°C) [Wichelecki 2015]
Expression in Agrobacterium fabrum: up-regulated (transcript levels are upregulated several thousandfold upon growth on D-altritol compared with D-glucose) [Wichelecki 2015]
Names used in Agrobacterium fabrum: member of Pfam family PF08013 [Wichelecki 2015]; Tag6PK [Wichelecki 2015]

Protein in Agrobacterium fabrum C58: studied in [Wichelecki 2015]
Natural substrates and products in Agrobacterium fabrum C58: D-tagatose 6-phosphate -> D-fructose 6-phosphate [Wichelecki 2015]

References:
[Wichelecki 2015] Wichelecki, D.; Vetting, M.; Chou, L.; Al-Obaidi, N.; Bouvier, J.; Almo, S.; Gerlt, J. ATP-binding cassette (ABC) transport system solute-binding protein-guided identification of novel D-altritol and galactitol catabolic pathways in Agrobacterium tumefaciens C58 (2015), J. Biol. Chem., 290, 28963-28976.